Nogalavinone <=> 1-OH-Nogalamycinone
KEGG reaction R09330

Equation:
Nogalavinone <=> 1-OH-Nogalamycinone

Compounds:
  Nogalavinone (C18631, C21H18O8)
  1-OH-Nogalamycinone (C18632, C21H18O9)

Substrate-product pairs:
  Nogalavinone / 1-OH-Nogalamycinone (RC00046)

Pathways:
  Biosynthesis of type II polyketide products (map01057)
  Biosynthesis of secondary metabolites (map01110)

Orthologs:
  C-1 hydroxylase (snoaL2, K15945)

Comment:
  C1-hydroxylase, snoaL2
